Inhibition of PI3K-Akt pathway leads to Increase, Reactive oxygen species
Key event relationship 3536, AOP-Wiki
Upstream event: Inhibition of PI3K-Akt pathway
Downstream event: Increase, Reactive oxygen species

Part of:
- Decreased DNA methylation of FAM50B/PTCHD3 leading to IQ loss of children via PI3K-Akt pathway (AOP 569)